CDP-diacylglycerol biosynthesis in Escherichia coli (strain UTI89 / UPEC)

Class: Phospholipid metabolism

Sub-pathway: CDP-diacylglycerol from sn-glycerol 3-phosphate
Step 1 of 3: Glycerol-3-phosphate acyltransferase, gene plsB (UTI89_C4611), UniProt Q1R3P5, EC 2.3.1.15
  sn-glycerol 3-phosphate + an acyl-CoA = a 1-acyl-sn-glycero-3-phosphate + CoA [RHEA:15325]
  Location: Cell inner membrane; Peripheral membrane protein; Cytoplasmic side
  Evidence for the pathway: by sequence model
